Organism: Vibrio vulnificus (strain CMCP6)

Sub-pathway: D-fructose 6-phosphate from N-acetylneuraminate
Step 2 of 5: N-acetylmannosamine kinase, gene nanK (VV2_0735), UniProt Q8D612, EC 2.7.1.60
  an N-acyl-D-mannosamine + ATP = an N-acyl-D-mannosamine 6-phosphate + ADP + H(+) [RHEA:23832]
  Evidence for the pathway: by sequence model
Step 3 of 5: N-acetylmannosamine-6-phosphate 2-epimerase, gene nanE (VV2_0734), UniProt Q8D613, EC 5.1.3.9
  an N-acyl-D-mannosamine 6-phosphate => an N-acyl-D-glucosamine 6-phosphate [RHEA:23932]
  aldehydo-N-acetyl-D-mannosamine 6-phosphate => N-acetyl-D-glucosamine 6-phosphate [RHEA:25257]
  Evidence for the pathway: by sequence model
Step 5 of 5: Glucosamine-6-phosphate deaminase, gene nagB (VV2_1200), UniProt Q8D4T9, EC 3.5.99.6
  alpha-D-glucosamine 6-phosphate + H2O = beta-D-fructose 6-phosphate + NH4(+) [RHEA:12172]
  Regulation: Allosterically activated by N-acetylglucosamine 6-phosphate (GlcNAc6P).
  Evidence for the pathway: by sequence model

Pathway: N-acetylneuraminate degradation (amino-sugar metabolism) in Vibrio vulnificus (strain CMCP6).
